Organism: Mus musculus

Receptors in cell-cell communication lists:
- Nr1h4 (Bile acid receptor): listed by CellChatDB v2; 27HC signalling; non-protein signaling

Ligand: 22HC (made or released through Cyp3a13)